D-serine(in) + L-serine(out) + Na(+)(out) = D-serine(out) + L-serine(in) + Na(+)(in)
Rhea reaction RHEA:84363

Participants:
- D-serine [D-serine zwitterion] (inside): CHEBI:35247; formula C3H7NO3, charge 0; SMILES [NH3+][C@H](CO)C(=O)[O-]
- L-serine [L-serine zwitterion] (outside): CHEBI:33384; formula C3H7NO3, charge 0; SMILES [NH3+][C@@H](CO)C(=O)[O-]
- Na(+) [sodium(1+)] (outside): CHEBI:29101; formula Na, charge 1; SMILES [Na+]
- D-serine [D-serine zwitterion] (outside): CHEBI:35247; formula C3H7NO3, charge 0; SMILES [NH3+][C@H](CO)C(=O)[O-]
- L-serine [L-serine zwitterion] (inside): CHEBI:33384; formula C3H7NO3, charge 0; SMILES [NH3+][C@@H](CO)C(=O)[O-]
- Na(+) [sodium(1+)] (inside): CHEBI:29101; formula Na, charge 1; SMILES [Na+]
Reaction SMILES (left to right): [NH3+][C@H](CO)C(=O)[O-].[NH3+][C@@H](CO)C(=O)[O-].[Na+]>>[NH3+][C@H](CO)C(=O)[O-].[NH3+][C@@H](CO)C(=O)[O-].[Na+]
Status: approved, transport across a membrane, chemically balanced.

Enzymes curated in Swiss-Prot (3 proteins, 3 organisms):
- Homo sapiens (Human): SLC1A4, Neutral amino acid transporter A (P43007; experimental; PMID:34630942)
- Bos taurus (Bovine): SLC1A4, Neutral amino acid transporter A (A2VDL4; by similarity)
- Mus musculus (Mouse): Slc1a4, Neutral amino acid transporter A (O35874; by similarity)

Literature: PMID:34630942
